(2R)-3-[(2S)-3,5-dioxo-4-[(2E,4R,6R,8E,10E,12E)-4,6,12-trimethyltetradeca-2,8,10,12-tetraenoyl]pyrrolidin-2-yl]-2-hydroxy-2-methylpropanoate (cpd39380) in ModelSEED biochemistry

formula C25H33NO6, charge -2; SMILES C/C=C(C)/C=C/C=C/C[C@@H](C)C[C@@H](C)/C=C/C(=O)[C-]1C(=O)N[C@@H](CC(C)(O)C(=O)[O-])C1=O; InChIKey XWIZBMORQRLANJ-NPPXQRPRSA-M

ChEBI 167912

Formed in:
- ATP + 8 NADPH + 3 S-Adenosyl-L-methionine + 11 H+ + 8 Malonyl-CoA + (2S,4R)-4-hydroxy-4-methylglutamate => 6 H2O + 8 NADP + 8 CoA + 8 CO2 + PPi + AMP + 3 S-Adenosyl-homocysteine + (2R)-3-[(2S)-3,5-dioxo-4-[(2E,4R,6R,8E,10E,12E)-4,6,12-trimethyltetradeca-2,8,10,12-tetraenoyl]pyrrolidin-2-yl]-2-hydroxy-2-methylpropanoate (rxn56287)
Consumed in:
- (2R)-3-[(2S)-3,5-dioxo-4-[(2E,4R,6R,8E,10E,12E)-4,6,12-trimethyltetradeca-2,8,10,12-tetraenoyl]pyrrolidin-2-yl]-2-hydroxy-2-methylpropanoate <=> sch 210971 (rxn56288)